KLRG1 (Homo sapiens): relations recorded in Comparative Toxicogenomics Database
Pathway Commons computed the links between genes from records about chemicals. Many just mean that two genes share a chemical or a treatment in the cited papers.

KLRG1 has its expression controlled by INS [PMID 28628672].
KLRG1 is affected by 2-methylcholine [PMID 21179406]; 3-isobutyl-1-methyl-7H-xanthine [PMID 28628672]; N(alpha)-methyl-L-tryptophan [PMID 31054353]; S-(1,2-dichlorovinyl)-L-cysteine [PMID 35811015]; aflatoxin B1 [PMID 27153756]; benzo[a]pyrene [PMID 27901495]; beta-naphthoflavone [PMID 19737606]; bis(2-ethylhexyl) phthalate [PMID 31163220]; bisphenol A [PMID 28628672]; dexamethasone [PMID 28628672]; indometacin [PMID 28628672]; lipopolysaccharide [PMID 18192897, 35811015]; nickel atom [PMID 14575637]; paracetamol [PMID 26690555]; propanal [PMID 26079696]; silicon dioxide [PMID 25895662]; trichostatin A [PMID 14575637]; tunicamycin [PMID 22378314].